A KEGG reference pathway (all organisms)

Interactions and regulation
* KIT activates PIK3CA_B_D/PIK3R1_2_3, GRB2 and STAT3/STAT5A/STAT5B.
* GRB2 activates SOS.
* SOS activates HRAS/KRAS/NRAS.
* HRAS/KRAS/NRAS activates PIK3CA_B_D/PIK3R1_2_3 and BRAF/RAF1/ARAF.
* PIK3CA_B_D/PIK3R1_2_3 is linked to AKT via Phosphatidylinositol-3,4,5-trisphosphate.
* AKT activates IKBKA/IKBKB/IKBKG and MTOR by phosphorylation.
* AKT inhibits BAD by phosphorylation.
* IKBKA/IKBKB/IKBKG acts indirectly on NFKB1/RELA.
* MTOR activates RPS6KB.
* MTOR inhibits EIF4EBP1.
* BRAF/RAF1/ARAF activates MAP2K1/MAP2K2 by phosphorylation.
* MAP2K1/MAP2K2 activates ERK by phosphorylation.
* STAT3/STAT5A/STAT5B induces expression of PIM1 and PIM2.
* FLT3 activates PIK3CA_B_D/PIK3R1_2_3, GRB2 and STAT3/STAT5A/STAT5B.
* FLT3 inhibits CEBPA and SPI1.
* SPI1 has lost its interaction with CD14, ITGAM and FCGR1A.
* CEBPA has lost its interaction with PER2.
* NRAS activates PIK3CA_B_D/PIK3R1_2_3 and BRAF/RAF1/ARAF.
* KRAS activates PIK3CA_B_D/PIK3R1_2_3 and BRAF/RAF1/ARAF.
* RUNX1 has lost its interaction with CSF1R, MPO, CSF2 and IL3.
* RUNX1/RUNX1T1 inhibits CEBPA and SPI1.
* RUNX1/RUNX1T1 induces expression of JUP.
* JUP induces expression of CCND1, MYC and NR1C2.
* JUP binds TCF7 group (TCF7, TCF7L1, TCF7L2, LEF1).
* SPI1 has lost its interaction with CSF1R.
* RARA/PML induces expression of CCNA, JUP, RARA/ZBTB16 and MYC.
* RARA/PML inhibits SPI1.
* RARA/PML represses expression of CEBPE and BCL2A1.
* RARA/ZBTB16 induces expression of CCNA and JUP.
* RARA/ZBTB16 represses expression of DUSP6.

Orthologs on the map
* phosphatidylinositol-4,5-bisphosphate 3-kinase catalytic subunit alpha/beta/delta (PIK3CA_B_D, K00922) [EC 2.7.1.153]: human PIK3CA, PIK3CB, PIK3CD, PIK3CG
* Bcl-2-antagonist of cell death (BAD, K02158): human BAD
* hematopoietic Bcl-2-related protein A1 (BCL2A1, K02162): human BCL2A1
* nuclear factor NF-kappa-B p105 subunit (NFKB1, K02580): human NFKB1
* transcription factor 7 (TCF7, TCF-1, K02620): human TCF7
* period circadian protein 2 (PER2, K02633): human PER2
* phosphoinositide-3-kinase regulatory subunit alpha/beta/delta (PIK3R1_2_3, K02649): human P3R3URF-PIK3R3, PIK3R5, PIK3R1, PIK3R2, PIK3R3
* GTPase HRas (HRAS, K02833): human HRAS
* son of sevenless (SOS, K03099): human SOS1, SOS2; budding yeast CDC25
* growth factor receptor-bound protein 2 (GRB2, K04364): human GRB2
* B-Raf proto-oncogene serine/threonine-protein kinase (BRAF, K04365) [EC 2.7.11.1]: human BRAF
* RAF proto-oncogene serine/threonine-protein kinase (RAF1, K04366) [EC 2.7.11.1]: human RAF1
* mitogen-activated protein kinase kinase 1 (MAP2K1, MEK1, K04368) [EC 2.7.12.2]: human MAP2K1
* mitogen-activated protein kinase kinase 2 (MAP2K2, MEK2, K04369) [EC 2.7.12.2]: human MAP2K2
* mitogen-activated protein kinase 1/3 (ERK, MAPK1_3, K04371) [EC 2.7.11.24]: human MAPK1, MAPK3; budding yeast FUS3, KSS1
* Myc proto-oncogene protein (MYC, K04377): human MYC
* monocyte differentiation antigen CD14 (CD14, K04391): human CD14
* RAC serine/threonine-protein kinase (AKT, K04456) [EC 2.7.11.1]: human AKT3, AKT1, AKT2
* inhibitor of nuclear factor kappa-B kinase subunit alpha (IKBKA, IKKA, K04467) [EC 2.7.11.10]: human CHUK
* transcription factor 7-like 1 (TCF7L1, K04490): human TCF7L1
* transcription factor 7-like 2 (TCF7L2, K04491): human TCF7L2
* lymphoid enhancer-binding factor 1 (LEF1, K04492): human LEF1
* G1/S-specific cyclin-D1 (CCND1, K04503): human CCND1
* peroxisome proliferator-activated receptor delta (NR1C2, PPARD, K04504): human PPARD
* ribosomal protein S6 kinase beta (RPS6KB, K04688) [EC 2.7.11.1]: human RPS6KB1, RPS6KB2
* signal transducer and activator of transcription 3 (STAT3, K04692): human STAT3
* proto-oncogene serine/threonine-protein kinase Pim-1 (PIM1, K04702) [EC 2.7.11.1]: human PIM1
* transcription factor p65 (RELA, K04735): human RELA
* interleukin 3 (IL3, K04736): human IL3
* macrophage colony-stimulating factor 1 receptor (CSF1R, FMS, K05090) [EC 2.7.10.1]: human CSF1R
* proto-oncogene tyrosine-protein kinase Kit (KIT, SCFR, K05091) [EC 2.7.10.1]: human KIT
* fms-related tyrosine kinase 3 (FLT3, FLK2, K05092) [EC 2.7.10.1]: human FLT3
* granulocyte-macrophage colony-stimulating factor (CSF2, GMCSF, K05427): human CSF2
* integrin alpha M (ITGAM, CD11b, K06461): human ITGAM
* high affinity immunoglobulin gamma Fc receptor I (FCGR1A, CD64, K06498): human FCGR1A
* cyclin-A (CCNA, K06627): human CCNA2, CCNA1
* serine/threonine-protein kinase mTOR (MTOR, FRAP, K07203) [EC 2.7.11.1]: human MTOR; budding yeast TOR1, TOR2
* eukaryotic translation initiation factor 4E binding protein 1 (EIF4EBP1, K07205): human EIF4EBP1
* inhibitor of nuclear factor kappa-B kinase subunit beta (IKBKB, IKKB, K07209) [EC 2.7.11.10]: human IKBKB
* inhibitor of nuclear factor kappa-B kinase subunit gamma (IKBKG, IKKG, K07210): human IKBKG
* GTPase KRas (KRAS, KRAS2, K07827): human KRAS; budding yeast RAS2, RAS1
* GTPase NRas (NRAS, K07828): human NRAS
* runt-related transcription factor 1 (RUNX1, AML1, K08367): human RUNX1
* retinoic acid receptor alpha (RARA, NR1B1, K08527): human RARA
* proto-oncogene serine/threonine-protein kinase Pim-2 (PIM2, K08806) [EC 2.7.11.1]: human PIM2
* A-Raf proto-oncogene serine/threonine-protein kinase (ARAF, ARAF1, K08845) [EC 2.7.11.1]: human ARAF
* CCAAT/enhancer binding protein (C/EBP), alpha (CEBPA, K09055): human CEBPA
* transcription factor PU.1 (SPI1, K09438): human SPI1
* CCAAT/enhancer binding protein (C/EBP), epsilon (CEBPE, K10051): human CEBPE
* CBFA2/RNUX1 translocation partner 1 (RUNX1T1, CBFA2T1, K10053): human RUNX1T1
* E3 SUMO-protein ligase PML (PML, TRIM19, K10054) [EC 2.3.2.-]: human PML
* zinc finger and BTB domain-containing protein 16 (ZBTB16, PLZF, K10055): human ZBTB16
* junction plakoglobin (JUP, PG, K10056): human JUP
* myeloperoxidase (MPO, K10789) [EC 1.11.2.2]: human MPO
* signal transducer and activator of transcription 5A (STAT5A, K11223): human STAT5A
* signal transducer and activator of transcription 5B (STAT5B, K11224): human STAT5B
* dual specificity protein phosphatase 6 (DUSP6, K21946) [EC 3.1.3.16, 3.1.3.48]: human DUSP6

Compounds
* Phosphatidylinositol-3,4,5-trisphosphate (C05981)

The pathway described above: Acute myeloid leukemia
KEGG reference pathway map05221
Class: Human Diseases > Cancer: specific types

Acute myeloid leukemia (AML) is a disease that is characterized by uncontrolled proliferation of clonal neoplastic cells and accumulation in the bone marrow of blasts with an impaired differentiation program. AML accounts for approximately 80% of all adult leukemias and remains the most common cause of leukemia death. Two major types of genetic events have been described that are crucial for leukemic transformation. A proposed necessary first event is disordered cell growth and upregulation of cell survival genes. The most common of these activating events were observed in the RTK Flt3, in N-Ras and K-Ras, in Kit, and sporadically in other RTKs. Alterations in myeloid transcription factors governing hematopoietic differentiation provide second necessary event for leukemogenesis. Transcription factor fusion proteins such as AML-ETO, PML-RARalpha or PLZF-RARalpha block myeloid cell differentiation by repressing target genes. In other cases, the transcription factors themselves are mutated.

Network elements (human)
* Mutation-activated KIT to RAS-ERK signaling pathway (N00003)
* Duplication or mutation-activated FLT3 to RAS-ERK signaling pathway (N00004)
* Mutation-activated KRAS/NRAS to ERK signaling pathway (N00012)
* Duplication or mutation-activated FLT3 to RAS-PI3K signaling pathway (N00031)
* Mutation-activated KRAS/NRAS to PI3K signaling pathway (N00032)
* Mutation-activated KIT to PI3K signaling pathway (N00046)
* Duplication or mutation-activated FLT3 to Jak-STAT signaling pathway (N00054)
* AML1-ETO fusion to transcriptional activtion (N00108)
* PML-RARA fusion to transcriptional activtion (N00109)
* PLZF-RARA fusion to transcriptional activtion (N00110)
* AML1-ETO fusion to CEBPA-mediated transcription (N00111)
* AML1-ETO fusion to PU.1-mediated transcription (N00112)
* PML-RARA fusion to transcriptional repression (N00113)
* PLZF-RARA fusion to transcriptional repression (N00114)
* Mutation-inactivated RUNX1 to transcription (N00116)

Diseases
* Acute myeloid leukemia (H00003)

Related pathways
* MAPK signaling pathway (map04010)
* Cell cycle (map04110)
* mTOR signaling pathway (map04150)
* PI3K-Akt signaling pathway (map04151)
* Apoptosis (map04210)
* JAK-STAT signaling pathway (map04630)
* Hematopoietic cell lineage (map04640)

References
* Steffen B et al. The molecular pathogenesis of acute myeloid leukemia. Crit Rev Oncol Hematol 56:195-221 (2005) doi:10.1016/j.critrevonc.2004.10.012
* Tenen DG. Disruption of differentiation in human cancer: AML shows the way. Nat Rev Cancer 3:89-101 (2003) doi:10.1038/nrc989
* Choudhary C et al. Signal transduction of oncogenic Flt3. Int J Hematol 82:93-9 (2005) doi:10.1532/IJH97.05090
* Stirewalt DL and Radich JP. The role of FLT3 in haematopoietic malignancies. Nat Rev Cancer 3:650-65 (2003) doi:10.1038/nrc1169
* Martelli AM et al. Phosphoinositide 3-kinase/Akt signaling pathway and its therapeutical implications for human acute myeloid leukemia. Leukemia 20:911-28 (2006) doi:10.1038/sj.leu.2404245
* Lennartsson J et al. Normal and oncogenic forms of the receptor tyrosine kinase kit. Stem Cells 23:16-43 (2005) doi:10.1634/stemcells.2004-0117
* Lorsbach RB and Downing JR. The role of the AML1 transcription factor in leukemogenesis. Int J Hematol 74:258-65 (2001) doi:10.1007/BF02982058
* Mizuki M et al. Suppression of myeloid transcription factors and induction of STAT response genes by AML-specific Flt3 mutations. Blood 101:3164-73 (2003) doi:10.1182/blood-2002-06-1677
* Mueller BU et al. ATRA resolves the differentiation block in t(15;17) acute myeloid leukemia by restoring PU.1 expression. Blood 107:3330-8 (2006) doi:10.1182/blood-2005-07-3068
* Roumier C et al. New mechanisms of AML1 gene alteration in hematological malignancies. Leukemia 17:9-16 (2003) doi:10.1038/sj.leu.2402766
* Scandura JM et al. Transcription factor fusions in acute leukemia: variations on a theme. Oncogene 21:3422-44 (2002) doi:10.1038/sj.onc.1205315
* Lutterbach B and Hiebert SW. Role of the transcription factor AML-1 in acute leukemia and hematopoietic differentiation. Gene 245:223-35 (2000) doi:10.1016/S0378-1119(00)00014-7
* Koschmieder S et al. Dysregulation of the C/EBPalpha differentiation pathway in human cancer. J Clin Oncol 27:619-28 (2009) doi:10.1200/JCO.2008.17.9812
* Gery S et al. Transcription profiling of C/EBP targets identifies Per2 as a gene implicated in myeloid leukemia. Blood 106:2827-36 (2005) doi:10.1182/blood-2005-01-0358
* Mueller BU et al. Heterozygous PU.1 mutations are associated with acute myeloid leukemia. Blood 100:998-1007 (2002) doi:10.1182/blood.V100.3.998
* Vangala RK et al. The myeloid master regulator transcription factor PU.1 is inactivated by AML1-ETO in t(8;21) myeloid leukemia. Blood 101:270-7 (2003) doi:10.1182/blood-2002-04-1288
* Muller-Tidow C et al. Translocation products in acute myeloid leukemia activate the Wnt signaling pathway in hematopoietic cells. Mol Cell Biol 24:2890-904 (2004) doi:10.1128/MCB.24.7.2890-2904.2004
* Muller C et al. The aberrant fusion proteins PML-RAR alpha and PLZF-RAR alpha contribute to the overexpression of cyclin A1 in acute promyelocytic leukemia. Blood 96:3894-9 (2000)
* Jing Y. The PML-RARalpha fusion protein and targeted therapy for acute promyelocytic leukemia. Leuk Lymphoma 45:639-48 (2004) doi:10.1080/10428190310001609933
* Alcalay M et al. Common themes in the pathogenesis of acute myeloid leukemia. Oncogene 20:5680-94 (2001) doi:10.1038/sj.onc.1204642
* Rice KL et al. Comprehensive genomic screens identify a role for PLZF-RARalpha as a positive regulator of cell proliferation via direct regulation of c-MYC. Blood 114:5499-511 (2009) doi:10.1182/blood-2009-03-206524
* Mikesch JH et al. The emerging role of Wnt signaling in the pathogenesis of acute myeloid leukemia. Leukemia 21:1638-47 (2007) doi:10.1038/sj.leu.2404732
* PubMed ids linked to this entry: 10717473, 11090075, 11607818, 11721960, 12032780, 12130514, 12393465, 12468433, 12529654, 12563308, 12951584, 15024077, 15160934, 15625120, 15985538, 16146838, 16236521, 16352814, 16642045, 17554387, 19075268, 19855079
